Ceramide-1 Sphinganine:n-C24:0) (cpd15220) in ModelSEED biochemistry

formula C42H85NO3, charge 0, mass 651.0

Synonyms: Ceramide-1 (Sphinganine:n-C24:0)

BiGG cer1_24

Formed in:
- Sphinganine + Lignoceroyl-CoA <=> CoA + H+ + Ceramide-1 Sphinganine:n-C24:0) (rxn09607)
- Ceramide-1 Sphinganine:n-C24:0) [inside] <=> Ceramide-1 Sphinganine:n-C24:0) [outside] (rxn13235)
- H2O + 0.01 Inositol phosphorylceramide, ceramide-1 (24C), yeast-specific <=> H+ + Inositol 1-phosphate + Ceramide-1 Sphinganine:n-C24:0) (rxn13326)
- H2O + 0.01 mannose-(inositol-P)2-ceramide, ceramide-1 (24C), yeast-specific <=> H+ + Ceramide-1 Sphinganine:n-C24:0) + Mannose-(inositol-P)2 (rxn13347)
- H2O + 0.01 mannose-inositol phosphorylceramide, ceramide-1 (24C), yeast-specific <=> H+ + Ceramide-1 Sphinganine:n-C24:0) + mannose-1D-myo-Inositol 1-phosphate (rxn13353)
- Sphinganine + tetracosanoyl-CoA  (n-C24:0CoA) <=> CoA + H+ + Ceramide-1 Sphinganine:n-C24:0) (rxn30358)
Consumed in:
- 0.01 1-Phosphatidyl-myo-inositol + Ceramide-1 Sphinganine:n-C24:0) <=> 0.01 1,2-Diacylglycerol, yeast-specific + 0.01 Inositol phosphorylceramide, ceramide-1 (24C), yeast-specific (rxn09599)
- NADPH + O2 + H+ + Ceramide-1 Sphinganine:n-C24:0) <=> H2O + NADP + Ceramide-2' Sphinganine:n-C24:0OH) (rxn09605)
- NADPH + O2 + H+ + Ceramide-1 Sphinganine:n-C24:0) <=> H2O + NADP + Ceramide-2 Phytosphingosine:n-C24:0) (rxn09609)